Type: peptide

Targets:
1. LGR4 [LGR4] (agonist, full agonist, non-selective; pEC50 10.7; human; PMID 21693646)
2. LGR5 [LGR5] (agonist, full agonist, non-selective; pEC50 11.1; human; PMID 21693646)
3. LGR6 [LGR6] (agonist, full agonist, non-selective; human; PMID 21727895, 21693646)

Ligand: R-spondin-1